Anhalonidine
KEGG compound C16704

[Properties]
* Formula: C12H17NO3
* Exact mass: 223.1208
* Mol weight: 223.27

[Reactions]
* Anhalonidine + S-Adenosyl-L-methionine <=> Anhalonine + S-Adenosyl-L-homocysteine (R08446, EC 2.1.1.-)
* Dopamine <=> Anhalonidine (R08513)

[Pathways]
* Isoquinoline alkaloid biosynthesis (map00950)
* Biosynthesis of alkaloids derived from shikimate pathway (map01063)

[Cross-references]
* PubChem: 96023228
* ChEBI: 80669
* J-GLOBAL: J82.131D
